Microbiota and the gut–brain axis (pathway), neuroglial disorders, gut health, and probiotics and their effects
Probiotics, gut microbiota, and brain health: Exploring therapeutic pathways. Srirengaraj Vijayaram, et al. AIMS Microbiol. 2025;11(3). PMC12511956, F4
